EC 3.1.1.38: triacetate-lactonase

Reaction catalysed:
- triacetate lactone + H2O = 3,5-dioxohexanoate + H(+)
Class: Hydrolases (EC 3.-.-.-) > Acting on ester bonds (EC 3.1.-.-) > Carboxylic ester hydrolases (EC 3.1.1.-)
Rhea reactions: triacetate lactone + H2O = 3,5-dioxohexanoate + H(+) (RHEA:22260)
